Equation: a ribonucleoside 5'-triphosphate + H2O = a ribonucleoside 5'-phosphate + diphosphate + H(+)
Left side:
- a ribonucleoside 5'-triphosphate [nucleoside 5'-triphoshate(4−)]: CHEBI:61557; formula C5H8O13P3R, charge -4; SMILES *[C@@H]1O[C@H](COP(=O)([O-])OP(=O)([O-])OP(=O)([O-])[O-])[C@@H](O)[C@H]1O
- H2O [water]: CHEBI:15377; formula H2O, charge 0; SMILES O
Right side:
- a ribonucleoside 5'-phosphate [nucleoside 5'-monophosphate(2−)]: CHEBI:58043; formula C5H8O7PR, charge -2; SMILES [1*][C@@H]1O[C@H](COP(=O)([O-])[O-])[C@@H](O)[C@H]1O
- diphosphate [diphosphate(3−)]: CHEBI:33019; formula HO7P2, charge -3; SMILES O=P([O-])([O-])OP(=O)([O-])O
- H(+) [hydron]: CHEBI:15378; formula H, charge 1; SMILES [H+]
Reaction SMILES (left to right): *[C@@H]1O[C@H](COP(=O)([O-])OP(=O)([O-])OP(=O)([O-])[O-])[C@@H](O)[C@H]1O.[H]O[H]>>[1*][C@@H]1O[C@H](COP(=O)([O-])[O-])[C@@H](O)[C@H]1O.O=P([O-])([O-])OP(=O)([O-])O.[H+]
Status: approved, chemically balanced.
General form of 10 reaction(s):
- ATP + H2O = AMP + diphosphate + H(+) (RHEA:14245)
- CTP + H2O = CMP + diphosphate + H(+) (RHEA:27762)
- XTP + H2O = XMP + diphosphate + H(+) (RHEA:28610)
- GTP + H2O = GMP + diphosphate + H(+) (RHEA:29391)
- UTP + H2O = UMP + diphosphate + H(+) (RHEA:29395)
- ITP + H2O = IMP + diphosphate + H(+) (RHEA:29399)
- 5-methyl-CTP + H2O = 5-methyl-CMP + diphosphate + H(+) (RHEA:58732)
- 5-methyl-UTP + H2O = 5-methyl-UMP + diphosphate + H(+) (RHEA:58736)
- psi-UTP + H2O = psi-UMP + diphosphate + H(+) (RHEA:58740)
- N(7)-methyl-GTP + H2O = N(7)-methyl-GMP + diphosphate + H(+) (RHEA:58744)

Enzymes curated in Swiss-Prot (194 proteins, 185 organisms):
- Escherichia coli (strain K12): nudI (P52006; experimental; PMID:16766526)
- Homo sapiens (Human): ENPP3 (O14638; physiological direction left-to-right; experimental; PMID:29717535); ENPP1 (P22413; physiological direction left-to-right; experimental; PMID:25344812, PMID:28011303, PMID:35147247); NUDT15 (Q9NV35; experimental; PMID:26238318)
- Mus musculus (Mouse): Enpp1 (P06802; physiological direction left-to-right; experimental; PMID:11027689, PMID:1647027, PMID:23027977, PMID:30356045, PMID:8223581); Enpp3 (Q6DYE8; physiological direction left-to-right; curator inference; PMID:25692702, PMID:28225814); Nudt15 (Q8BG93; experimental; PMID:12767940)
- Thermotoga maritima (strain ATCC 43589 / DSM 3109 / JCM 10099 / NBRC 100826 / MSB8): mazG (Q9X015; experimental; PMID:12657645)
- Triticum aestivum (Wheat): (A0A3B6EFE3; by similarity); NPP (D9YT79; physiological direction left-to-right; experimental)
- Acaryochloris marina (strain MBIC 11017): AM1_1059 (B0C1T2; by sequence model)
- Acinetobacter baylyi (strain ATCC 33305 / BD413 / ADP1): ACIAD1930 (Q6FB05; by sequence model)
- Agrobacterium fabrum (strain C58 / ATCC 33970) (Agrobacterium tumefaciens (strain C58)): maf2 (Q8UJC6; by sequence model)
- Anaplasma marginale (strain Florida): AMF_588 (B9KIX1; by sequence model)
- Anaplasma marginale (strain St. Maries): AM793 (Q5PAF5; by sequence model)
- Anaplasma phagocytophilum (strain HZ): APH_0396 (Q2GKV0; by sequence model)
- Bifidobacterium longum (strain NCC 2705): BL1276 (Q8G4U8; by sequence model)
- Bos taurus (Bovine): ENPP3 (P15396; physiological direction left-to-right; by similarity)
- Bradyrhizobium diazoefficiens (strain JCM 10833 / BCRC 13528 / IAM 13628 / NBRC 14792 / USDA 110): blr0638 (Q89WP0; by sequence model)
- Campylobacter jejuni (strain RM1221): CJE0614 (Q5HVQ6; by sequence model)
- Campylobacter jejuni subsp. doylei (strain ATCC BAA-1458 / RM4099 / 269.97): JJD26997_1428 (A7H4N2; by sequence model)
- Campylobacter jejuni subsp. jejuni serotype O:2 (strain ATCC 700819 / NCTC 11168): Cj0507 (Q9PI04; by sequence model)
- Campylobacter jejuni subsp. jejuni serotype O:23/36 (strain 81-176): CJJ81176_0535 (A1VYL9; by sequence model)
- Campylobacter jejuni subsp. jejuni serotype O:6 (strain 81116 / NCTC 11828): C8J_0471 (A8FKT3; by sequence model)
- Caulobacter vibrioides (strain ATCC 19089 / CIP 103742 / CB 15) (Caulobacter crescentus): CC_0002 (Q9AC58; by sequence model)
- Cereibacter sphaeroides (strain ATCC 17023 / DSM 158 / JCM 6121 / CCUG 31486 / LMG 2827 / NBRC 12203 / NCIMB 8253 / ATH 2.4.1.) (Rhodobacter sphaeroides): RHOS4_28460 (Q3IYH0; by sequence model)
- Chlamydia muridarum (strain MoPn / Nigg): TC_0628 (Q9PK45; by sequence model)
- Chlamydia pneumoniae (Chlamydophila pneumoniae): CPn_0022 (Q9Z9F9; by sequence model)
- Corynebacterium aurimucosum (strain ATCC 700975 / DSM 44827 / CIP 107346 / CN-1) (Corynebacterium nigricans): cauri_0560 (C3PEA3; by sequence model)
- Corynebacterium diphtheriae (strain ATCC 700971 / NCTC 13129 / Biotype gravis): DIP0654 (Q6NIW2; by sequence model)
- Corynebacterium efficiens (strain DSM 44549 / YS-314 / AJ 12310 / JCM 11189 / NBRC 100395): CE0735 (Q8FRM5; by sequence model)
- Corynebacterium glutamicum (strain ATCC 13032 / DSM 20300 / JCM 1318 / BCRC 11384 / CCUG 27702 / LMG 3730 / NBRC 12168 / NCIMB 10025 / NRRL B-2784 / 534): Cgl0705 (Q8NSH0; by sequence model)
- Corynebacterium glutamicum (strain R): cgR_0825 (A4QC50; by sequence model)
- Corynebacterium jeikeium (strain K411): jk1664 (Q4JTL6; by sequence model)
- Cutibacterium acnes (strain DSM 16379 / KPA171202) (Propionibacterium acnes): PPA1709 (Q6A725; by sequence model)
- Cyanothece sp. (strain PCC 7425 / ATCC 29141): Cyan7425_4892 (B8HN65; by sequence model)
- Desulforudis audaxviator (strain MP104C): Daud_1468 (B1I4S1; by sequence model)
- Dictyostelium discoideum (Social amoeba): DDB_G0267852 (Q55G28; curator inference)
- Ehrlichia canis (strain Jake): Ecaj_0518 (Q3YRV1; by sequence model)
- Ehrlichia chaffeensis (strain ATCC CRL-10679 / Arkansas): ECH_0512 (Q2GGV6; by sequence model)
- Ehrlichia ruminantium (strain Gardel): ERGA_CDS_05250 (Q5FGZ7; by sequence model)
- Ehrlichia ruminantium (strain Welgevonden): Erum5100 (Q5HB21; by sequence model)
- Ehrlichia sennetsu (strain ATCC VR-367 / Miyayama) (Neorickettsia sennetsu): NSE_0881 (Q2GCP9; by sequence model)
- Enterobacter sp. (strain 638): nudI (A4WDK7; by sequence model)
- Escherichia coli (strain 55989 / EAEC): nudI (B7LAR6; by sequence model)
- Escherichia coli (strain ATCC 8739 / DSM 1576 / NBRC 3972 / NCIMB 8545 / WDCM 00012 / Crooks): nudI (B1IXT6; by sequence model)
- Escherichia coli (strain K12 / DH10B): nudI (B1X8W4; by sequence model)
- Escherichia coli (strain K12 / MC4100 / BW2952): nudI (C4ZU93; by sequence model)
- Escherichia coli (strain SE11): nudI (B6I7J4; by sequence model)
- Escherichia coli (strain SMS-3-5 / SECEC): nudI (B1LLK5; by sequence model)
- Escherichia coli (strain UTI89 / UPEC): nudI (Q1R9G4; by sequence model)
- Escherichia coli O127:H6 (strain E2348/69 / EPEC): nudI (B7UFR3; by sequence model)
- Escherichia coli O139:H28 (strain E24377A / ETEC): nudI (A7ZP69; by sequence model)
- Escherichia coli O157:H7: nudI (Q8XE00; by sequence model)
- Escherichia coli O17:K52:H18 (strain UMN026 / ExPEC): nudI (B7N5L6; by sequence model)
- Escherichia coli O1:K1 / APEC: nudI (A1ADA3; by sequence model)
- Escherichia coli O45:K1 (strain S88 / ExPEC): nudI (B7MG18; by sequence model)
- Escherichia coli O6:H1 (strain CFT073 / ATCC 700928 / UPEC): nudI (Q8FFM5; by sequence model)
- Escherichia coli O6:K15:H31 (strain 536 / UPEC): nudI (Q0TFJ1; by sequence model)
- Escherichia coli O7:K1 (strain IAI39 / ExPEC): nudI (B7NN72; by sequence model)
- Escherichia coli O8 (strain IAI1): nudI (B7M5T3; by sequence model)
- Escherichia coli O81 (strain ED1a): nudI (B7MXT2; by sequence model)
- Escherichia coli O9:H4 (strain HS): nudI (A8A2B8; by sequence model)
- Escherichia fergusonii (strain ATCC 35469 / DSM 13698 / CCUG 18766 / IAM 14443 / JCM 21226 / LMG 7866 / NBRC 102419 / NCTC 12128 / CDC 0568-73): nudI (B7LM80; by sequence model)
- Gloeothece citriformis (strain PCC 7424) (Cyanothece sp. (strain PCC 7424)): PCC7424_1128 (B7KJY0; by sequence model)
- Gluconobacter oxydans (strain 621H) (Gluconobacter suboxydans): GOX1038 (Q5FS37; by sequence model)
- Granulibacter bethesdensis (strain ATCC BAA-1260 / CGDNIH1): GbCGDNIH1_0004 (Q0BWA0; by sequence model)
- Haemophilus ducreyi (strain 35000HP / ATCC 700724): HD_1805 (Q7VKR7; by sequence model)
- Helicobacter pylori (strain ATCC 700392 / 26695) (Campylobacter pylori): HP_1240 (O25838; by sequence model)
- Helicobacter pylori (strain DSM 105292 / G27): HPG27_1184 (B5Z8N5; by sequence model)
- Helicobacter pylori (strain HPAG1): HPAG1_1182 (Q1CS23; by sequence model)
- Helicobacter pylori (strain J99 / ATCC 700824) (Campylobacter pylori J99): jhp_1161 (Q9ZJY6; by sequence model)
- Helicobacter pylori (strain P12): HPP12_1206 (B6JN80; by sequence model)
- Helicobacter pylori (strain Shi470): HPSH_06415 (B2UV03; by sequence model)
- Hyphomonas neptunium (strain ATCC 15444): HNE_0002 (Q0C6A7; by sequence model)
- Jannaschia sp. (strain CCS1): Jann_2870 (Q28NC5; by sequence model); Jann_0197 (Q28VZ8; by sequence model)
- Klebsiella pneumoniae subsp. pneumoniae (strain ATCC 700721 / MGH 78578): nudI (A6TBV3; by sequence model)
- Klebsiella variicola (strain 342) (Klebsiella pneumoniae): nudI (B5XNX5; by sequence model)
- Legionella pneumophila (strain Corby): LPC_1522 (A5IDM1; by sequence model)
- Legionella pneumophila (strain Lens): lpl2014 (Q5WV03; by sequence model)
- Legionella pneumophila (strain Paris): lpp2019 (Q5X3L5; by sequence model)
- Legionella pneumophila subsp. pneumophila (strain Philadelphia 1 / ATCC 33152 / DSM 7513): lpg2036 (Q5ZTX2; by sequence model)
- Leifsonia xyli subsp. xyli (strain CTCB07): Lxx04750 (Q6AGN3; by sequence model)
- Maricaulis maris (strain MCS10) (Caulobacter maris): Mmar10_2975 (Q0AKD7; by sequence model)
- Microcystis aeruginosa (strain NIES-843 / IAM M-2473): MAE_24240 (B0JH94; by sequence model)
- Mycobacterium bovis (strain ATCC BAA-935 / AF2122/97): BQ2027_MB3310 (Q7TWT7; by sequence model)
- Mycobacterium bovis (strain BCG / Pasteur 1173P2): BCG_3311 (A1KNT4; by sequence model)
- Mycobacterium bovis (strain BCG / Tokyo 172 / ATCC 35737 / TMC 1019): JTY_3307 (C1AH56; by sequence model)
- Mycobacterium leprae (strain Br4923): MLBr00729 (B8ZUX8; by sequence model)
- Mycobacterium leprae (strain TN): ML0729 (Q49670; by sequence model)
- Mycobacterium marinum (strain ATCC BAA-535 / M): MMAR_1254 (B2HEK5; by sequence model)
- Mycobacterium sp. (strain JLS): Mjls_1328 (A3PW53; by sequence model)
- Mycobacterium sp. (strain KMS): Mkms_1309 (A1UCG3; by sequence model)
- Mycobacterium sp. (strain MCS): Mmcs_1292 (Q1BCI0; by sequence model)
- Mycobacterium tuberculosis (strain ATCC 25177 / H37Ra): MRA_3323 (A5U7V6; by sequence model)
- Mycobacterium tuberculosis (strain ATCC 25618 / H37Rv): Rv3282 (P9WK27; by sequence model)
- Mycobacterium tuberculosis (strain CDC 1551 / Oshkosh): MT3381 (P9WK26; by sequence model)
- Mycobacterium ulcerans (strain Agy99): MUL_2634 (A0PRJ3; by sequence model)
- Mycolicibacterium gilvum (strain PYR-GCK) (Mycobacterium gilvum (strain PYR-GCK)): Mflv_4776 (A4TF31; by sequence model)
- Mycolicibacterium paratuberculosis (strain ATCC BAA-968 / K-10) (Mycobacterium paratuberculosis): MAP_3401 (Q73UG7; by sequence model)
- Mycolicibacterium smegmatis (strain ATCC 700084 / mc(2)155) (Mycobacterium smegmatis): MSMEG_1811 (A0QTE5; by sequence model)
- Mycolicibacterium vanbaalenii (strain DSM 7251 / JCM 13017 / BCRC 16820 / KCTC 9966 / NRRL B-24157 / PYR-1) (Mycobacterium vanbaalenii): Mvan_1674 (A1T5Q3; by sequence model)
- Myxococcus xanthus (strain DK1622): MXAN_1986 (Q1DAV2; by sequence model)
- Nitratiruptor sp. (strain SB155-2): NIS_1525 (A6Q573; by sequence model)
- Nitrobacter hamburgensis (strain DSM 10229 / NCIMB 13809 / X14): Nham_0113 (Q1QRY3; by sequence model)
- Nitrobacter winogradskyi (strain ATCC 25391 / DSM 10237 / CIP 104748 / NCIMB 11846 / Nb-255): Nwi_0103 (Q3SWH0; by sequence model)
- Nocardia farcinica (strain IFM 10152): NFA_9920 (Q5Z154; by sequence model)
- Nostoc punctiforme (strain ATCC 29133 / PCC 73102): Npun_F5518 (B2J6P8; by sequence model)
- Nostoc sp. (strain PCC 7120 / SAG 25.82 / UTEX 2576): all3075 (P58632; by sequence model)
- Novosphingobium aromaticivorans (strain ATCC 700278 / DSM 12444 / CCUG 56034 / CIP 105152 / NBRC 16084 / F199): Saro_0116 (Q2GC58; by sequence model)
- Orientia tsutsugamushi (strain Boryong) (Rickettsia tsutsugamushi): OTBS_0250 (A5CCC1; by sequence model)
- Paramagnetospirillum magneticum (strain ATCC 700264 / AMB-1) (Magnetospirillum magneticum): amb4548 (Q2VYH3; by sequence model)
- Parasynechococcus marenigrum (strain WH8102): SYNW1702 (Q7U5K1; by sequence model)
- Pelagibacter ubique (strain HTCC1062): SAR11_0342 (Q4FNS4; by sequence model)
- Pongo abelii (Sumatran orangutan) (Pongo pygmaeus abelii): ENPP3 (Q5R5M5; physiological direction left-to-right; by similarity)
- Prochlorococcus marinus (strain AS9601): A9601_13361 (A2BS59; by sequence model)
- Prochlorococcus marinus (strain MIT 9215): P9215_13651 (A8G5U9; by sequence model)
- Prochlorococcus marinus (strain MIT 9301): P9301_13511 (A3PDZ9; by sequence model)
- Prochlorococcus marinus (strain MIT 9303): P9303_08381 (A2C7X9; by sequence model)
- Prochlorococcus marinus (strain MIT 9312): PMT9312_1258 (Q319X8; by sequence model)
- Prochlorococcus marinus (strain MIT 9313): PMT_1181 (Q7V6H8; by sequence model)
- Prochlorococcus marinus (strain NATL1A): NATL1_16091 (A2C3V6; by sequence model)
- Prochlorococcus marinus (strain NATL2A): PMN2A_0769 (Q46JR8; by sequence model)
- Prochlorococcus marinus (strain SARG / CCMP1375 / SS120): maf (Q7VB43; by sequence model)
- Prochlorococcus marinus subsp. pastoris (strain CCMP1986 / NIES-2087 / MED4): PMM1159 (Q7V0U3; by sequence model)
- Rattus norvegicus (Rat): Enpp3 (P97675; physiological direction left-to-right; by similarity); Enpp1 (Q924C3; physiological direction left-to-right; by similarity)
- Rhodococcus erythropolis (strain PR4 / NBRC 100887): RER_21290 (C0ZWV2; by sequence model)
- Rhodococcus jostii (strain RHA1): RHA1_ro06290 (Q0S319; by sequence model)
- Rhodococcus opacus (strain B4): ROP_63540 (C1B1A6; by sequence model)
- Rhodopseudomonas palustris (strain ATCC BAA-98 / CGA009): RPA0299 (Q6ND10; by sequence model)
- Rhodopseudomonas palustris (strain BisB18): RPC_0295 (Q21CL6; by sequence model)
- Rhodopseudomonas palustris (strain BisB5): RPD_0425 (Q13E26; by sequence model)
- Rhodopseudomonas palustris (strain HaA2): RPB_0396 (Q2J353; by sequence model)
- Rhodospirillum rubrum (strain ATCC 11170 / ATH 1.1.1 / DSM 467 / LMG 4362 / NCIMB 8255 / S1): Rru_A3614 (Q2RN87; by sequence model)
- Rickettsia africae (strain ESF-5): RAF_ORF1157 (C3PLU6; by sequence model)
- Rickettsia akari (strain Hartford): A1C_06305 (A8GQ13; by sequence model)
- Rickettsia bellii (strain OSU 85-389): A1I_07195 (A8GXY9; by sequence model)
- Rickettsia bellii (strain RML369-C): RBE_0143 (Q1RK90; by sequence model)
- Rickettsia canadensis (strain McKiel): A1E_05240 (A8F031; by sequence model)
- Rickettsia conorii (strain ATCC VR-613 / Malish 7): RC1266 (Q92G57; by sequence model)
- Rickettsia felis (strain ATCC VR-1525 / URRWXCal2) (Rickettsia azadi): RF_1293 (Q4UJZ5; by sequence model)
- Rickettsia peacockii (strain Rustic): RPR_05215 (C4K258; by sequence model)
- Rickettsia prowazekii (strain Madrid E): RP815 (Q9ZCE2; by sequence model)
- Rickettsia rickettsii (strain Iowa): RrIowa_1484 (B0BVE4; by sequence model)
- Rickettsia rickettsii (strain Sheila Smith): A1G_06950 (A8GTV6; by sequence model)
- Rickettsia typhi (strain ATCC VR-144 / Wilmington): RT0803 (Q68VT4; by sequence model)
- Rippkaea orientalis (strain PCC 8801 / RF-1) (Cyanothece sp. (strain PCC 8801)): PCC8801_2532 (B7K400; by sequence model)
- Roseobacter denitrificans (strain ATCC 33942 / OCh 114) (Erythrobacter sp. (strain OCh 114)) (Roseobacter denitrificans): RD1_0437 (Q16CZ1; by sequence model)
- Ruegeria pomeroyi (strain ATCC 700808 / DSM 15171 / DSS-3) (Silicibacter pomeroyi): SPO3892 (Q5LLN0; by sequence model)
- Ruegeria sp. (strain TM1040) (Silicibacter sp.): TM1040_2861 (Q1GCM3; by sequence model)
- Saccharomyces cerevisiae (strain ATCC 204508 / S288c) (Baker's yeast): NPP1 (P25353; curator inference); NPP2 (P39997; curator inference)
- Saccharopolyspora erythraea (strain ATCC 11635 / DSM 40517 / JCM 4748 / NBRC 13426 / NCIMB 8594 / NRRL 2338): SACE_6507 (A4FNQ1; by sequence model)
- Salinispora tropica (strain ATCC BAA-916 / DSM 44818 / JCM 13857 / NBRC 105044 / CNB-440): Strop_0851 (A4X378; by sequence model)
- Salmonella agona (strain SL483): nudI (B5EZH4; by sequence model)
- Salmonella arizonae (strain ATCC BAA-731 / CDC346-86 / RSK2980): nudI (A9MJC8; by sequence model)
- Salmonella choleraesuis (strain SC-B67): nudI (Q57M59; by sequence model)
- Salmonella dublin (strain CT_02021853): nudI (B5FNT5; by sequence model)
- Salmonella enteritidis PT4 (strain P125109): nudI (B5R268; by sequence model)
- Salmonella gallinarum (strain 287/91 / NCTC 13346): nudI (B5RCC0; by sequence model)
- Salmonella heidelberg (strain SL476): nudI (B4TBG2; by sequence model)
- Salmonella newport (strain SL254): nudI (B4SYW7; by sequence model)
- Salmonella paratyphi A (strain AKU_12601): nudI (B5BCQ0; by sequence model)
- Salmonella paratyphi A (strain ATCC 9150 / SARB42): nudI (Q5PC77; by sequence model)
- Salmonella paratyphi B (strain ATCC BAA-1250 / SPB7): nudI (A9N5B7; by sequence model)
- Salmonella paratyphi C (strain RKS4594): nudI (C0Q073; by sequence model)
- Salmonella schwarzengrund (strain CVM19633): nudI (B4TPH8; by sequence model)
- Salmonella typhi: nudI (Q8Z544; by sequence model)
- Salmonella typhimurium (strain LT2 / SGSC1412 / ATCC 700720): nudI (Q8ZNF5; by sequence model)
- Shigella flexneri: yhdE (Q83JE1; by sequence model); nudI (Q83KB9; by sequence model)
- Shigella flexneri serotype 5b (strain 8401): nudI (Q0T2N2; by sequence model)
- Shigella sonnei (strain Ss046): nudI (Q3YZV5; by sequence model)
- Sphingopyxis alaskensis (strain DSM 13593 / LMG 18877 / RB2256) (Sphingomonas alaskensis): Sala_2841 (Q1GP76; by sequence model)
- Streptomyces avermitilis (strain ATCC 31267 / DSM 46492 / JCM 5070 / NBRC 14893 / NCIMB 12804 / NRRL 8165 / MA-4680): SAV_3335 (Q82I23; by sequence model)
- Streptomyces coelicolor (strain ATCC BAA-471 / A3(2) / M145): SCO4923 (Q9EWV6; by sequence model)
- Synechococcus elongatus (strain ATCC 33912 / PCC 7942 / FACHB-805) (Anacystis nidulans R2): Synpcc7942_0209 (Q31RS8; by sequence model)
- Synechococcus sp. (strain ATCC 27144 / PCC 6301 / SAUG 1402/1) (Anacystis nidulans): syc1303_d (Q5N2H7; by sequence model)
- Synechococcus sp. (strain CC9311): sync_0895 (Q0IBR4; by sequence model)
- Synechococcus sp. (strain CC9605): Syncc9605_0768 (Q3ALJ5; by sequence model)
- Synechococcus sp. (strain CC9902): Syncc9902_1594 (Q3AWW1; by sequence model)
- Synechococcus sp. (strain JA-2-3B'a(2-13)) (Cyanobacteria bacterium Yellowstone B-Prime): CYB_0709 (Q2JNH4; by sequence model)
- Synechococcus sp. (strain JA-3-3Ab) (Cyanobacteria bacterium Yellowstone A-Prime): CYA_0360 (Q2JXB4; by sequence model)
- Synechococcus sp. (strain WH7803): SynWH7803_1656 (A5GMB7; by sequence model)
- Synechocystis sp. (strain ATCC 27184 / PCC 6803 / Kazusa): sll0905 (P74331; by sequence model)
- Thermosynechococcus vestitus (strain NIES-2133 / IAM M-273 / BP-1): tlr1302 (Q8DJC5; by sequence model)
- Trichodesmium erythraeum (strain IMS101): Tery_0163 (Q11A17; by sequence model)
- Trichormus variabilis (strain ATCC 29413 / PCC 7937) (Anabaena variabilis): Ava_0836 (Q3MEX6; by sequence model)
- Xylella fastidiosa (strain 9a5c): XF_1124 (Q9PEA4; by sequence model)
- Xylella fastidiosa (strain M23): XfasM23_0408 (B2I858; by sequence model)
- Xylella fastidiosa (strain Temecula1 / ATCC 700964): PD_0415 (Q87EA3; by sequence model)
- Zymomonas mobilis subsp. mobilis (strain ATCC 31821 / ZM4 / CP4): ZMO0043 (Q5NRI7; by sequence model)

Literature: PMID:12218018

Enzyme classification: EC 3.6.1.9, nucleotide diphosphatase
Gene Ontology function: GO:0047429 nucleoside triphosphate diphosphatase activity
Cross-references: EcoCyc NUCLEOTIDE-PYROPHOSPHATASE-RXN; MetaCyc NUCLEOTIDE-PYROPHOSPHATASE-RXN; KEGG R01532
Rhea entry RHEA:23996.
